Target: MAGEB4
Organism: Homo sapiens
Identifier: O15481
Protein name: Melanoma-associated antigen B4

Regulation collected from pathway and interaction resources:
1. Binding partners, no direction known: FTSJ3 [HPRD, SPIKE; PMID 16189514]; KANK2 [HuRI, IntAct; PMID 25416956, 32296183]; MED21 [HuRI, IntAct; PMID 25416956, 32296183]; ROCK1 [HINT, IntAct; PMID 33961781, 25416956]; USHBP1 [HuRI, IntAct; PMID 25416956, 32296183]

Intercellular roles and location: intracellular